AglR regulon
Silicibacter TM1040, RegPrecise 3

Biological process: Alpha-glucosides utilization
Effector: Alpha-glucoside; Maltose; Sucrose; Trehalose
Regulator family: LacI
Regulator locus tag: TM1040_3308
Regulog: AglR - Rhodobacterales
Regulator type: Transcription factor
Regulation mode: repressor
Size: 7 genes in 2 operons
Method: comparative genomics reconstruction; positions are relative to the first gene's start codon

Regulated operons:
Operon aglE-aglF-aglG-aglA-aglK
  Sites: CCTCCAAAGCGCTTTAAAAA at -257 (score 5.1); CAATCAAAGCGCTTTGAATC at -102 (score 6.3)
  aglE (TM1040_3307): Alpha-glucoside ABC transporter periplasmic sugar-binding protein
  aglF (TM1040_3306): Alpha-glucoside ABC transporter permease protein
  aglG (TM1040_3305): Alpha-glucoside ABC transporter permease protein
  aglA (TM1040_3304): Alpha-glucosidase AglA
  aglK (TM1040_3303): Alpha-glucoside ABC transporter ATP-binding protein
Operon aglR-RSP_2874
  Sites: GATTCAAAGCGCTTTGATTG at -184 (score 6.3); TTTTTAAAGCGCTTTGGAGG at -29 (score 5.1)
  aglR (TM1040_3308): Transcriptional regulator of alpha-glucoside utilization, LacI family
  RSP_2874 (TM1040_3309): Beta-glucosidase (EC 3.2.1.21)
